MNXR194847: L-threo-3-deoxy-hexylosonate aldolase

Reaction: 2-Keto-3-deoxy-D-arabonate (MNXM1137232) = pyruvate (MNXM23) + glycolaldehyde (MNXM734590)
Not balanced or not checked.
Compounds:
- 2-Keto-3-deoxy-D-arabonate (MNXM1137232; sabiorkM:31521)
- pyruvate (MNXM23; chebi:15361), C3H3O3, charge -1, SMILES CC(=O)C(=O)[O-]
- glycolaldehyde (MNXM734590; chebi:17071), C2H4O2, charge 0, SMILES O=CCO
EC numbers: 4.1.2.54 (L-threo-3-deoxy-hexylosonate aldolase)

The same reaction in each source database:
- SABIO-RK 15398: 2-Keto-3-deoxy-D-arabonate = Pyruvate + Glycolaldehyde
